Increase, Cell Proliferation (Epithelial Cells) leads to Increase, Mutations
Key event relationship 1907, AOP-Wiki
Upstream event: Increase, Cell Proliferation (Epithelial Cells)
Downstream event: Increase, Mutations

Part of:
- Increased DNA damage leading to increased risk of breast cancer (AOP 293)
- Increased reactive oxygen and nitrogen species (RONS) leading to increased risk of breast cancer (AOP 294)

Description:
Proliferation increases the likelihood that existing DNA damage will result in mutation and creates new mutations through errors in replication.

Biological plausibility:
It is generally accepted that proliferation increases the risk of mutation and cancer (Preston-Martin, Pike et al. 1990). DNA damage that has not been completely or correctly repaired when a cell undergoes mitosis can be fixed in the genome permanently as a mutation, to be propagated to future daughter cells. Incomplete DNA repair can also cause additional DNA damage when encountered by replicative forks. Therefore, in the presence of any DNA damage (and there is a background rate of damage in addition to any other genotoxic stimuli) mutations will increase with cell division (Kiraly, Gong et al. 2015). Mutation-prone double strand breaks can also arise from replicative stress in hyperplastic cells including hyperplasia arising from excess growth factor stimulation (Gorgoulis, Vassiliou et al. 2005). This relationship between proliferation and mutation is thought to drive a significant portion of the risk of cancer from estrogen exposure since breast cells proliferate in response to estrogen or estrogen plus progesterone and risk increases with cumulative estrogen exposure (Preston-Martin, Pike et al. 1990).
Not all proliferating tissue shows replicative stress and DSBs - tissue with a naturally high proliferative index like colon cells don’t show any sign of damage (Halazonetis, Gorgoulis et al. 2008). Additional factors are therefore required beyond replication for damage and mutation from replicative stress, but replication is essential for the expression of these factors.

References:
Gorgoulis, V. G., L. V. Vassiliou, et al. (2005). "Activation of the DNA damage checkpoint and genomic instability in human precancerous lesions." Nature 434(7035): 907-913.
Halazonetis, T. D., V. G. Gorgoulis, et al. (2008). "An oncogene-induced DNA damage model for cancer development." Science 319(5868): 1352-1355.
Kiraly, O., G. Gong, et al. (2015). "Inflammation-induced cell proliferation potentiates DNA damage-induced mutations in vivo." PLoS Genet 11(2): e1004901.
Preston-Martin, S., M. C. Pike, et al. (1990). "Increased cell division as a cause of human cancer." Cancer Res 50(23): 7415-7421.